Organism: Mannheimia succiniciproducens MBEL55E
Source: RegPrecise 3
Regulator type: Transcription factor
Regulation mode: repressor (activator)
Size: 14 genes in 5 operons
Method: comparative genomics reconstruction; positions are relative to the first gene's start codon

Regulated operons:
Operon hpt
  Sites: TTAAATGATAATAATTCTT at -240 (score 4.6); GATAATAATTCTTATTGAC at -234 (score 4.6)
  hpt (MS0683): Hypoxanthine-guanine phosphoribosyltransferase (EC 2.4.2.8)
Operon ceuB-ceuC-ceuD-ceuA
  Sites: AGAATTAAAAATAATTCTC at -29 (score 4.1); AAAAATAATTCTCATTTGT at -23 (score 4.7)
  ceuB (MS0792): ABC-type enterochelin transport system, permease component
  ceuC (MS0793): ABC-type enterochelin transport system, permease component
  ceuD (MS0794): ABC-type enterochelin transport system, ATPase component
  ceuA (MS0795): ABC-type enterochelin transport system, periplasmic component
Operon exbB-exbD-tonB
  Site: GAAATTCATTCTCAATTAT at -70 (score 4.2)
  exbB (MS0515): Ferric siderophore transport system, biopolymer transport protein ExbB
  exbD (MS0514): TonB system transport protein ExbD type-2/biopolymer transport protein
  tonB (MS0513): Ferric siderophore transport system, periplasmic binding protein TonB
Operon nrfA-nrfB-nrfC-nrfD-nrfE
  Sites: GTAAATGATTCTAACTTTT at -294 (score 4.2); GATAAAAATTCTCATTTTT at -84 (score 4.6)
  nrfA (MS1819): Cytochrome c552 precursor (EC 1.7.2.2)
  nrfB (MS1818): Cytochrome c-type protein NrfB precursor
  nrfC (MS1817): NrfC protein
  nrfD (MS1816): NrfD protein
  nrfE (MS1815): Cytochrome c-type heme lyase subunit nrfE, nitrite reductase complex assembly
Operon fhuC
  Site: AATAATGAGAATAAATTTT at -17 (score 4.5)
  fhuC (MS1201): Ferrichrome ABC transport system, ATP-binding protein

Regulon: Fur regulon
Biological process: Iron homeostasis
Effector: Iron ion, (Fe2+)
Regulator family: FUR
Regulator locus tag: MS0859
Regulog: Fur - Pasteurellales
